Pathway figure: Behind the Scene: Exploiting MC1R in Skin Cancer Risk and Prevention
Paper: Behind the Scene: Exploiting MC1R in Skin Cancer Risk and Prevention. Michele Manganelli, et al. Genes (Basel). 2021 Jul;12(7):1093. PMC8305013, F1
Possible Homo sapiens genes, matched automatically to the figure's text: KIT, MITF, DCT
Possible Mus musculus genes, matched automatically to the figure's text: Kit, ras, Mitf, Dct

Caption: Pigmentary pathway of MC1R. Binding of α-MSH on MC1R receptor activates adenylyl cyclase (AC) and stimulates cAMP production, which in turns induce the activation of several downstream effectors, including MITF transcription factor. MITF binds the MBOX on the promoters of tyrosinase (TYR), phosphoribosylanthranilate isomerase (TRP1) and dopachrome tautomerase (DCT) genes, leading to the expression of different enzymes involved in melanin biosynthesis. Melanin acts as a UV-protective shield in the epidermis. (Gα-β-γ proteins, CREB (cAMP response element binding protein), CBP (CREB-binding protein), CRE (cAMP response elements), c-KIT (tyrosine-protein kinase KIT), SH2 (Src homology 2), GEF (Guanine nucleotide Exchange Factor), MAPK/ERK (extracellular signal-regulated kinases)). This figure was created with BioRender.com.
